EC 4.2.3.9: aristolochene synthase (BRENDA) (part 2 of 2)
Reaction: (2E,6E)-farnesyl diphosphate = aristolochene + diphosphate
Variants in Penicillium roqueforti: L108F (products are 74.1% aristolochene, 13.8% germacrene A, 12% valencene) [Faraldos 2011b]; L108S (products are 9.4% aristolochene, 14.6% germacrene A, 21.5% (E)-beta-farnesene, 49.1% (E,E)-alpha-farnesene and 5.3% (E,Z)-alpha-farnesene) [Faraldos 2011b]; L108V (products are 88.3% aristolochene, 8% germacrene A, 1% valencene, and 2.3% (E,Z)-alpha-farnesene) [Faraldos 2011b]; T89A (products are 93.4% aristolochene, 4.4% germacrene A, 2.2% valencene) [Faraldos 2011b]; T89F (products are 67.6% aristolochene, 27.2% germacrene A, 5.2% valencene) [Faraldos 2011b]; V88A (products are 86.2% aristolochene, 11.6% germacrene A, 2.2% valencene) [Faraldos 2011b]; V88F (products are 18.4% aristolochene, 57.8% germacrene A, 23.8% valencene) [Faraldos 2011b]; D203L (approximately 150fold decrease in kcat/KM) [Faraldos 2012]; K251Q (20fold reduction in catalytic efficiency) [Faraldos 2012]; K251R (6fold reduction in catalytic efficiency) [Faraldos 2012]; R200E (inactive) [Faraldos 2012]; R200K (approximately 300fold decrease in kcat/KM, mutant produces significantly increased amounts of germacrene A) [Faraldos 2012]; R200Q (inactive) [Faraldos 2012]; R340K (approximately 300fold decrease in kcat/KM, mutant produces significantly increased amounts of germacrene A) [Faraldos 2012]; R340M (inactive) [Faraldos 2012]; Y341F (10fold reduction in catalytic efficiency) [Faraldos 2012]
Subunits in Penicillium roqueforti: monomer (1 * 37000, SDS-PAGE) [Hohn 1989]; x * 39200, calculation from nucleotide sequence [Proctor 1993]; monomer [Forcat 2006]; monomer (39000, calculated) [Faraldos 2010b]
Molecular weight in Penicillium roqueforti: 37000 Da (1 * 37000, SDS-PAGE) [Hohn 1989]; 48000 Da (gel filtration) [Hohn 1989]; 39200 Da (x * 39200, calculation from nucleotide sequence) [Proctor 1993]; 39000 Da (39000, calculated) [Faraldos 2010b]
pH optimum in Penicillium roqueforti: 6.3-7.5 [Hohn 1989]; 7.5 (preparative scale incubation, 48 h) [Miller 2007a]; 7.5 (activity assay) [Forcat 2006, Miller 2007b]; 7.5 (assay at) [Miller 2008]
Temperature optimum in Penicillium roqueforti: 25 °C (preparative scale incubation, 48 h) [Miller 2007a]; 30 °C (activity assay) [Forcat 2006]; 25 °C (activity assay) [Miller 2007b]; 25 °C (assay at) [Miller 2008]
Crystal structure in Penicillium roqueforti: 2.5-A resolution crystal structure of recombinant enzyme, hanging drop method [Caruthers 2000]
Cloning in Penicillium roqueforti: expression of the fusion protein proteinA/aristolochene synthase in Escherichia coli [Proctor 1993]; wild-type and mutant enzyme Y92F, expression in Escherichia coli [Calvert 2002b]; mutant enzymes Y92C and Y92A [Deligeorgopoulou 2003]; for expression in Escherichia coli BL21DE3 cells [Miller 2007a, Forcat 2006]; expression of AS and AS-F112A in Escherichia coli [Miller 2008]; expressed in Escherichia coli BL21(DE3) [Miller 2009]
Purification in Penicillium roqueforti: recombinant enzyme [Caruthers 2000]; wild-type and mutant enzymes [Calvert 2002b]; mutant enzyme Y92C and Y92A [Deligeorgopoulou 2003]; Proteins are extracted from the inclusion bodies and purified following established protocols, each enzyme is pure as judged by SDS-gel electrophoresis [Miller 2008]
Renaturation in Penicillium roqueforti: extracted from inclusion bodies [Miller 2007a]; protein is extracted from inclusion bodies [Forcat 2006]
Names used in Penicillium roqueforti: aristolochene synthase [Miller 2007a, Allemann 2007, Forcat 2006, Miller 2007b, Miller 2008, Faraldos 2010b, Miller 2009]; AS [Allemann 2007, Forcat 2006, Miller 2008]

Protein in Aspergillus terreus: studied in [Cane 1990, Cane 1989, Cane 2000, Felicetti 2004, Christianson 2008]; Ari1 (Q9UR08) [Shishova 2007, Shishova 2008, Chen 2013, van der Kamp 2013, Chen 2016]
Natural substrates and products in Aspergillus terreus: 2-trans,6-trans-farnesyl diphosphate -> aristolochene + diphosphate [Shishova 2007]; 2-trans,6-trans-farnesyl diphosphate <=> aristolochene + diphosphate (terpenoid biosynthesis) [Christianson 2008]; farnesyl diphosphate -> (+)-aristolochene + diphosphate (The universal sesquiterpene precursor farnesyl diphosphate (15-carbon isoprenoid) is cyclized in an Mg2-dependent reaction to form the bicyclic hydrocarbon aristolochene and a diphosphate anion coproduct) [Shishova 2008]; (2E,6E)-farnesyl diphosphate -> aristolochene + diphosphate [Chen 2016]
Substrates and products in Aspergillus terreus: trans,trans-farnesyl diphosphate -> aristolochene + diphosphate (cyclization of trans,trans-farnesyl diphosphate is proceeding with inversion of configuration at C-1 of farnesyl diphosphate) [Cane 1990]; trans,trans-farnesyl diphosphate -> aristolochene + diphosphate (H8si is lost in the formation of the 9,10-double bond of aristolochene) [Cane 1989]; trans,trans-farnesyl diphosphate -> aristolochene + diphosphate [Cane 2000]; trans,trans-farnesyl diphosphate -> (+)-aristolochene + diphosphate (product: (+)-aristolochene is the only product) [Felicetti 2004]; 2-fluorofarnesyl diphosphate -> 2-fluorogermacrene A + diphosphate [Christianson 2008]; 2-fluorofarnesyl diphosphate -> 2-fluorogermacrene A + diphosphate (two products are identified in a 95/5 ratio by GS-MS) [Shishova 2008]; no activity with farnesyl S-thiolodiphosphate [Chen 2016]
Metals and ions in Aspergillus terreus: Co2+ (can substitute for Mg2+ over the concentration range of 0.16 -5.0 mM) [Cane 2000]; Mg2+ (divalent cation required, 5 mM Mg2+ preferred) [Cane 2000]; Mn2+ (Mn2+ can replace Mg2+ at 0.1-0.2 mM) [Cane 2000]; Mg2+ [Shishova 2007]; Mg2+ (required for enzyme reaction) [Christianson 2008]; Mg2+ (enzyme utilizes a trinuclear magnesium cluster to trigger the departure of the diphosphate leaving group, thereby forming an allylic carbocation that typically reacts with one of the remaining sigma-bonds of the substrate) [Shishova 2008]; Mg2+ (required) [Chen 2016]
Inhibitors (-) in Aspergillus terreus: Cu2+ [Cane 2000]; Mn2+ (above 1.0 mM) [Cane 2000]; 12,13-difluorofarnesyl diphosphate (incubation of 12,13-difluorofarnesyl diphosphate with for 30 h does not generate any pentane-extractable products based on GC-MS analysis) [Shishova 2008]
KM in Aspergillus terreus: 0.0000135 mM for trans,trans-farnesyl diphosphate (pH 8.0, 30°C, native enzyme) [Cane 2000]; 0.0000148 mM for trans,trans-farnesyl diphosphate (pH 8.0, 30°C, recombinant enzyme) [Cane 2000]; 0.0013 mM for trans,trans-farnesyl diphosphate (pH 8.0, 30°C, wild-type enzyme) [Felicetti 2004]; 0.0014 mM for trans,trans-farnesyl diphosphate (pH 8.0, 30°C, mutant enzyme E227D) [Felicetti 2004]; 0.0039 mM for trans,trans-farnesyl diphosphate (pH 8.0, 30°C, mutant enzyme N219D) [Felicetti 2004]; 0.000042 mM for (2E,6E)-farnesyl diphosphate (mutant enzyme Q151H, at pH 8.0 and 30°C) [Chen 2016]; 0.000061 mM for (2E,6E)-farnesyl diphosphate (mutant enzyme S303H, at pH 8.0 and 30°C) [Chen 2016]; 0.000099 mM for (2E,6E)-farnesyl diphosphate (wild type enzyme, at pH 8.0 and 30°C) [Chen 2016]; 0.0001 mM for (2E,6E)-farnesyl diphosphate (mutant enzyme Q151E, at pH 8.0 and 30°C) [Chen 2016]; 0.00012 mM for (2E,6E)-farnesyl diphosphate (mutant enzyme S303A, at pH 8.0 and 30°C) [Chen 2016]; 0.00036 mM for (2E,6E)-farnesyl diphosphate (mutant enzyme S303D, at pH 8.0 and 30°C) [Chen 2016]; 0.00041 mM for (2E,6E)-farnesyl diphosphate (mutant enzyme N299A, at pH 8.0 and 30°C) [Chen 2016]; 0.00041 mM for (2E,6E)-farnesyl diphosphate (mutant enzyme N299A/S303A, at pH 8.0 and 30°C) [Chen 2016]
kcat in Aspergillus terreus: 0.014 s-1 for trans,trans-farnesyl diphosphate (pH 8.0, 30°C, native enzyme) [Cane 2000]; 0.015 s-1 for trans,trans-farnesyl diphosphate (pH 8.0, 30°C, recombinant enzyme) [Cane 2000]; 0.000076 s-1 for trans,trans-farnesyl diphosphate (pH 8.0, 30°C, mutant enzyme N219D) [Felicetti 2004]; 0.0016 s-1 for trans,trans-farnesyl diphosphate (pH 8.0, 30°C, mutant enzyme E227D) [Felicetti 2004]; 0.0173 s-1 for trans,trans-farnesyl diphosphate (pH 8.0, 30°C, wild-type enzyme) [Felicetti 2004]; 0.00041 s-1 for (2E,6E)-farnesyl diphosphate (mutant enzyme S303D, at pH 8.0 and 30°C) [Chen 2016]; 0.00063 s-1 for (2E,6E)-farnesyl diphosphate (mutant enzyme Q151H, at pH 8.0 and 30°C) [Chen 2016]; 0.0013 s-1 for (2E,6E)-farnesyl diphosphate (mutant enzyme S303H, at pH 8.0 and 30°C) [Chen 2016]; 0.0015 s-1 for (2E,6E)-farnesyl diphosphate (mutant enzyme Q151E, at pH 8.0 and 30°C) [Chen 2016]; 0.0058 s-1 for (2E,6E)-farnesyl diphosphate (mutant enzyme N299A/S303A, at pH 8.0 and 30°C) [Chen 2016]; 0.012 s-1 for (2E,6E)-farnesyl diphosphate (mutant enzyme N299A, at pH 8.0 and 30°C) [Chen 2016]; 0.027 s-1 for (2E,6E)-farnesyl diphosphate (wild type enzyme, at pH 8.0 and 30°C) [Chen 2016]; 0.045 s-1 for (2E,6E)-farnesyl diphosphate (mutant enzyme S303A, at pH 8.0 and 30°C) [Chen 2016]
kcat/KM in Aspergillus terreus: 1.1 mM-1 s-1 for (2E,6E)-farnesyl diphosphate (mutant enzyme S303D, at pH 8.0 and 30°C) [Chen 2016]; 14 mM-1 s-1 for (2E,6E)-farnesyl diphosphate (mutant enzyme N299A/S303A, at pH 8.0 and 30°C) [Chen 2016]; 15 mM-1 s-1 for (2E,6E)-farnesyl diphosphate (mutant enzyme Q151E, at pH 8.0 and 30°C) [Chen 2016]; 15 mM-1 s-1 for (2E,6E)-farnesyl diphosphate (mutant enzyme Q151H, at pH 8.0 and 30°C) [Chen 2016]; 21 mM-1 s-1 for (2E,6E)-farnesyl diphosphate (mutant enzyme S303H, at pH 8.0 and 30°C) [Chen 2016]; 29 mM-1 s-1 for (2E,6E)-farnesyl diphosphate (mutant enzyme N299A, at pH 8.0 and 30°C) [Chen 2016]; 270 mM-1 s-1 for (2E,6E)-farnesyl diphosphate (wild type enzyme, at pH 8.0 and 30°C) [Chen 2016]; 370 mM-1 s-1 for (2E,6E)-farnesyl diphosphate (mutant enzyme S303A, at pH 8.0 and 30°C) [Chen 2016]
Specific activity in Aspergillus terreus: 0.0236 µmol/min/mg (native enzyme) [Cane 2000]
Source tissue in Aspergillus terreus: mycelium [Cane 1990]
Variants in Aspergillus terreus: E227D (kcat/KM is 1182fold higher than wild-type value, in contrast to wild-type enzyme that exclusively produces aristolochene from trans,trans-farnesyl diphosphate, the mutant enzyme produces 26% aristolochene and 74% germacrene A) [Felicetti 2004]; E227Q (inactive mutant enzyme) [Felicetti 2004]; N219D (kcat/KM is 6667fold higher than wild-type value, in contrast to wild-type enzyme that exclusively produces aristolochene from trans,trans-farnesyl diphosphate, the mutant enzyme produces 44% aristolochene and 56% germacrene A) [Felicetti 2004]; N299A (the mutation has decreasing effects on catalysis but significant effects on sesquiterpene product distributions of 50% germacrene A and 50% aristolochene) [Chen 2016]; N299A/S303A (the decreasing have modest effects on catalysis but significant effects on sesquiterpene product distributions with germacrene A as main product and (E)-nerolidol and aristolochene as by-products) [Chen 2016]; N299L (the mutation has decreasing effects on sesquiterpene product distributions with germacrene A and aristolochene as main product and (E)-nerolidol as by-product) [Chen 2016]; N299V (inactive) [Chen 2016]; Q151E (the mutation has decreasing effects on catalysis but significant effects on sesquiterpene product distributions with aristolochene and germacrene A as main products, and (E)-nerolidol and (E,E)-farnesol as by-products) [Chen 2016]; Q151H (the mutation has decreasing effects on catalysis but significant effects on sesquiterpene product distributions with germacrene A and (E,E)-farnesol as main products and (E)-nerolidol and aristolochene as by-products) [Chen 2016]; S303A (the mutation has increasing effects on catalysis and significant effects on sesquiterpene product distributions with germacrene A and (E)-nerolidol as by-products) [Chen 2016]; S303D (the mutation has decreasing effects on catalysis but significant effects on sesquiterpene product distributions with germacrene A and (E,E)-farnesol as main products and (E)-nerolidol and aristolochene as by-products) [Chen 2016]; S303H (the mutation has decreasing effects on catalysis but significant effects on sesquiterpene product distributions with germacrene A as main product and (E,E)-farnesol, (E)-nerolidol and aristolochene as by-products) [Chen 2016]
Subunits in Aspergillus terreus: x * 39000, SDS-PAGE [Cane 2000]; x * 36480, calculation from nucleotide sequence [Cane 2000]; dimer [Shishova 2007]; dimer (in solution) [Shishova 2008]; tetramer (crystal structure) [Shishova 2008]
Molecular weight in Aspergillus terreus: 36480 Da (x * 36480, calculation from nucleotide sequence) [Cane 2000]; 39000 Da (x * 39000, SDS-PAGE) [Cane 2000]; 70000 Da (dimer, native gel analysis) [Shishova 2007]
pH optimum in Aspergillus terreus: 8 (recombinant enzyme, HEPES buffer) [Cane 2000]; 7.6 (assay at) [Shishova 2008]
Temperature optimum in Aspergillus terreus: 30 °C (assay at) [Shishova 2008]
Crystal structure in Aspergillus terreus: the structure of recombinant aristolochene synthase at a resolution of 2.2 A and its complex with diphosphate and three Mg2+ ions at 2.15 A is reported [Shishova 2007]; crystallization by the hanging drop, vapor diffusion method at 4°C, the crystal structure determined from crystals soaked with farnesyl diphosphate reveals the binding of intact farnesyl diphosphate to monomers A-C, and the binding of diphosphate anion and Mg2+ to monomer D. The structure of the complex with 2-fluorofarnesyl diphosphate reveals 2-fluorofarnesyl diphosphate binding to all subunits of the tetramer, with Mg2+B accompanying the binding of this analogue only in monomer D. The structure of the complex with 12,13-difluorofarnesyl diphosphate reveals the binding of intact 12,13-difluorofarnesyl diphosphate to monomers A-C in the open conformation and the binding of diphosphate anion, Mg2+B, and Mg2+C to monomer D in a predominantly closed conformation [Shishova 2008]; X-ray crystal structure of aristolochene synthase complexed with three Mg2+ ions and the unreactive substrate analogue farnesyl-S-thiolodiphosphate, showing that the substrate diphosphate group is anchored by metal coordination and hydrogen bond interactions. The binding conformation of farnesyl-S-thiolodiphosphate directly mimics that expected for productively bound farnesyl diphosphate, with the exception of the precise alignment of the C-S bond with regard to the C10-C11 pi system that would be required for C1-C10 bond formation in the first step of catalysis. Crystal structures of aristolochene synthase complexed with Mg2+3-diphosphate and ammonium or iminium analogues of bicyclic carbocation intermediates proposed for the natural cyclization cascade show various binding orientations for these bicyclic analogues, which appear to be driven by favorable electrostatic interactions between the positively charged ammonium group of the analogue and the negatively charged diphosphate anion. The active site is sufficiently flexible to accommodate analogues with partially or completely incorrect stereochemistry [Chen 2013]; molecular dynamics simulations based on structure PDB entry 2OA6. The substrate farnesyl diphosphate binds first, followed by three magnesium ions in sequence, and, after reaction, the release of aristolochene and two magnesium ions followed by the final magnesium ion and diphosphate. Binding of farnesyl diphosphate leads to an increased level of sampling of open conformations, allowing the first two magnesium ions to bind. The closed enzyme conformation is maintained with a diphosphate moiety and two magnesium ions bound. The open-to-closed transition reduces flexibility around the active site entrance, partly through a lid closing over it [van der Kamp 2013]
Crystal structure in Aspergillus terreus: wild type and mutant enzymes in complex with (2E,6E)-farnesyl diphosphate or 4, sitting drop vapor diffusion method, using 20% PEG 3350 as precipitant [Chen 2016]
Cloning in Aspergillus terreus: high-level expression in Escherichia coli [Cane 2000]; into the pET11 vector for expression in Escherichia coli BL21DE3pLysS cells [Shishova 2007]; recombinant aristolochene synthase is expressed in Escherichia coli BL21(DE3)pLysS [Shishova 2008]
Purification in Aspergillus terreus: native and recombinant enzyme [Cane 2000]; using DE52 anion exchange resin, a methyl HIC, a Sephadex G-25, and a High Q column [Shishova 2007]; Ni-NTA column chromatography, HiTrap Q column chromatography, and Superdex 26/60 gel filtration [Chen 2016]
Names used in Aspergillus terreus: aristolochene synthase [Shishova 2007]; 5-epi-aristolochene synthase [Christianson 2008]; aristolochene synthase (sesquiterpene synthase, class I enzyme) [Christianson 2008]; aristolochene synthase (sesquiterpene cyclase) [Shishova 2008]; Ari1 [Chen 2013]; ATAS [Chen 2016]

Protein in Nicotiana tabacum: studied in [Faraldos 2010a]; EAS3 (Q40577) [Rising 2015]
Natural substrates and products in Nicotiana tabacum: (2E,6E)-farnesyl diphosphate -> (+)-5-epi-aristolochene + diphosphate [Rising 2015]
Substrates and products in Nicotiana tabacum: (2E,6E)-farnesyl diphosphate -> (+)-5-epiaristolochene + diphosphate (product: in addition to the major products (+)-5-epiaristolochene (78.9%), its DELTA1(10) isomer (-)-4-epieremophilene (6.2%), and (R)-germacrene A (3.7%), incubations of (2Z,6E)-farnesyl diphosphate with the enzyme lead to 22 additional sesquiterpenes (11% of total products), among the identified minor products are (-)-R-cedrene, an isomer of (-)-prezizaene and an acoradiene (together accounting for 2.5% of the total hydrocarbon fraction)) [Faraldos 2010a]; (2Z,6E)-farnesyl diphosphate -> (+)-2-epiprezizaene + (-)-alpha-cedrene + (-)-beta-curcumene + alpha-acoradiene + 4-epi-alpha-acoradiene + alpha-bisabolol + epi-alpha-bisabolol + nerolidol + (2Z,6E)-farnesol + diphosphate (product: (+)-2-epiprezizaene (44% yield), (-)-alpha-cedrene (21.5% yield), (-)-beta-curcumene (15.5% yield), alpha-acoradiene (3.9% yield), 4-epi-alpha-acoradiene (1.3% yield), alpha-bisabolol (1.8% yield), epi-alpha-bisabolol (1.8% yield), nerolidol (3.6% yield), (2Z,6E)-farnesol (6.7% yield)) [Faraldos 2010a]; anilinogeranyl diphosphate -> (4E,8E)-4,8-dimethyl-2-azabicyclo[9.2.2]pentadeca-1(13),4,8,11,14-pentaene + diphosphate [Rising 2015]
Metals and ions in Nicotiana tabacum: Mg2+ (required) [Faraldos 2010a]
Inhibitors (-) in Nicotiana tabacum: anilinogeranyl diphosphate (potent noncompetitive inhibitor) [Rising 2015]
Ki in Nicotiana tabacum: 0.00041 mM for anilinogeranyl diphosphate (at pH 7.5 and 37°C) [Rising 2015]
KM in Nicotiana tabacum: 0.0143 mM for (2Z,6E)-farnesyl diphosphate (in 200 mM Tris-HCl (pH 7.5), 40 mM MgCl2, at 22°C) [Faraldos 2010a]; 0.00447 mM for (2E,6E)-farnesyl diphosphate (at pH 7.5 and 37°C) [Rising 2015]; 0.0082 mM for anilinogeranyl diphosphate (at pH 7.5 and 37°C) [Rising 2015]
kcat in Nicotiana tabacum: 0.095 s-1 for (2Z,6E)-farnesyl diphosphate (in 200 mM Tris-HCl (pH 7.5), 40 mM MgCl2, at 22°C) [Faraldos 2010a]; 0.00012 s-1 for anilinogeranyl diphosphate (at pH 7.5 and 37°C) [Rising 2015]; 0.032 s-1 for (2E,6E)-farnesyl diphosphate (at pH 7.5 and 37°C) [Rising 2015]
kcat/KM in Nicotiana tabacum: 5 mM-1 s-1 for (2E,6E)-farnesyl diphosphate (wild-type protein) [Noel 2010]; 11.8 mM-1 s-1 for (2E,6E)-farnesyl diphosphate (A274T/V372I/Y406L/V516I mutant protein) [Noel 2010]; 0.0068 mM-1 s-1 for (2Z,6E)-farnesyl diphosphate (in 200 mM Tris-HCl (pH 7.5), 40 mM MgCl2, at 22°C) [Faraldos 2010a]; 5 mM-1 s-1 for (2E,6E)-farnesyl diphosphate [Faraldos 2010a]
Crystal structure in Nicotiana tabacum: hanging drop vapor diffusion method [Rising 2015]
Cloning in Nicotiana tabacum: expressed in Escherichia coli BL21(DE3) cells [Rising 2015]
Purification in Nicotiana tabacum: His-bind Ni2+ column chromatography, Mono Q column chromatography, and Superdex 200 gel filtration [Rising 2015]
Names used in Nicotiana tabacum: 5-epi-aristolochene synthase [Faraldos 2010a, Rising 2015]; TEAS [Faraldos 2010a]; EAS [Rising 2015]

Protein in Escherichia coli: expressed in [Yu 2007]
Natural substrates and products in Escherichia coli: 2-trans,6-trans-farnesyl diphosphate -> aristolochene + diphosphate [Yu 2007]
Substrates and products in Escherichia coli: farnesyl diphosphate -> (+)-aristolochene + diphosphate [Yu 2007]
Inhibitors (-) in Escherichia coli: 12,13-difluorofarnesyl diphosphate [Yu 2007]; farnesyl thiodiphosphate [Yu 2007]
Ki in Escherichia coli: 0.0008 mM for 12,13-difluorofarnesyl diphosphate [Yu 2007]; 0.01 mM for farnesyl thiodiphosphate [Yu 2007]
KM in Escherichia coli: 0.0023 mM for farnesyl diphosphate [Yu 2007]
Names used in Escherichia coli: aristolochene synthase [Yu 2007]

References:
[Cane 1990] Cane, D.E.; Prabhakaran, P.C.; Oliver, J.S.; McIlwaine, D.B. Aristolochene biosynthesis. Stereochemistry of the deprotonation steps in the enzymatic cyclization of farnesyl pyrophosphate (1990), J. Am. Chem. Soc., 112, 3209-3210.
[Cane 1989] Cane, D.E.; Prabhakaran, P.C.; Salaski, E.J.; Harrison, P.M.H.; Noguchi, H.; Rawlings, B.J. Aristolochene biosynthesis and enzymatic cyclization of farnesyl pyrophosphate (1989), J. Am. Chem. Soc., 111, 8914-8916.
[Hohn 1989] Hohn, T.M.; Plattner, R.D. Purification and characterization of the sesquiterpene cyclase aristolochene synthase from Penicillium roqueforti (1989), Arch. Biochem. Biophys., 272, 137-143.
[Proctor 1993] Proctor, R.H.; Hohn, T.M. Aristolochene synthase. Isolation, characterization, and bacterial expression of a sesquiterpenoid biosynthetic gene (Ari1) from Penicillium roqueforti (1993), J. Biol. Chem., 268, 4543-4548.
[Caruthers 2000] Caruthers, J.M.; Kang, I.; Rynkiewicz, M.J.; Cane, D.E.; Christianson, D.W. Crystal structure determination of aristolochene synthase from the blue cheese mold, Penicillium roqueforti (2000), J. Biol. Chem., 275, 25533-25539.
[Calvert 2002b] Calvert, M.J.; Ashton, P.R.; Allemann, R.K. Germacrene A is a product of the aristolochene synthase-mediated conversion of farnesylpyrophosphate to aristolochene (2002), J. Am. Chem. Soc., 124, 11636-11641.
[Deligeorgopoulou 2003] Deligeorgopoulou, A.; Allemann, R.K. Evidence for differential folding of farnesyl pyrophosphate in the active site of aristolochene synthase: a single-point mutation converts aristolochene synthase into an (E)-b-farnesene synthase (2003), Biochemistry, 42, 7741-7747.
[Cane 2000] Cane, D.E.; Kang, I. Aristolochene synthase: purification, molecular cloning, high-level expression in Escherichia coli, and characterization of the Aspergillus terreus cyclase (2000), Arch. Biochem. Biophys., 376, 354-364.
[Felicetti 2004] Felicetti, B.; Cane, D.E. Aristolochene synthase: mechanistic analysis of active site residues by site-directed mutagenesis (2004), J. Am. Chem. Soc., 126, 7212-7221.
[Shishova 2007] Shishova, E.Y.; Di Costanzo, L.; Cane, D.E.; Christianson, D.W. X-ray crystal structure of aristolochene synthase from Aspergillus terreus and evolution of templates for the cyclization of farnesyl diphosphate (2007), Biochemistry, 46, 1941-1951.
[Yu 2007] Yu, F.; Miller, D.J.; Allemann, R.K. Probing the reaction mechanism of aristolochene synthase with 12,13-difluorofarnesyl diphosphate (2007), Chem. Commun. (Camb. ), 2007, 4155-4157.
[Miller 2007a] Miller, D.J.; Yu, F.; Allemann, R.K. Aristolochene synthase-catalyzed cyclization of 2-fluorofarnesyl-diphosphate to 2-fluorogermacrene A (2007), ChemBioChem, 8, 1819-1825.
[Allemann 2007] Allemann, R.K.; Young, N.J.; Ma, S.; Truhlar, D.G.; Gao, J. Synthetic efficiency in enzyme mechanisms involving carbocations: aristolochene synthase (2007), J. Am. Chem. Soc., 129, 13008-13013.
[Forcat 2006] Forcat, S.; Allemann, R.K. Stabilisation of transition states prior to and following eudesmane cation in aristolochene synthase (2006), Org. Biomol. Chem., 4, 2563-2567.
[Miller 2007b] Miller, D.J.; Yu, F.; Young, N.J.; Allemann, R.K. Competitive inhibition of aristolochene synthase by phenyl-substituted farnesyl diphosphates: evidence of active site plasticity (2007), Org. Biomol. Chem., 5, 3287-3298.
[Christianson 2008] Christianson, D.W. Unearthing the roots of the terpenome (2008), Curr. Opin. Chem. Biol., 12, 141-150.
[Shishova 2008] Shishova, E.Y.; Yu, F.; Miller, D.J.; Faraldos, J.A.; Zhao, Y.; Coates, R.M.; Allemann, R.K.; Cane, D.E.; Christianson, D.W. X-ray crystallographic studies of substrate binding to aristolochene synthase suggest a metal ion binding sequence for catalysis (2008), J. Biol. Chem., 283, 15431-15439.
[Miller 2008] Miller, D.J.; Gao, J.; Truhlar, D.G.; Young, N.J.; Gonzalez, V.; Allemann, R.K. Stereochemistry of eudesmane cation formation during catalysis by aristolochene synthase from Penicillium roqueforti (2008), Org. Biomol. Chem., 6, 2346-2354.
[Noel 2010] Noel, J.P.; Dellas, N.; Faraldos, J.A.; Zhao, M.; Hess, B.A.; Smentek, L.; Coates, R.M.; OMaille, P.E. Structural elucidation of cisoid and transoid cyclization pathways of a sesquiterpene synthase using 2-fluorofarnesyl diphosphates (2010), ACS Chem. Biol., 5, 377-392.
[Faraldos 2010a] Faraldos, J.A.; OMaille, P.E.; Dellas, N.; Noel, J.P.; Coates, R.M. Bisabolyl-derived sesquiterpenes from tobacco 5-epi-aristolochene synthase-catalyzed cyclization of (2Z,6E)-farnesyl diphosphate (2010), J. Am. Chem. Soc., 132, 4281-4289.
[Faraldos 2010b] Faraldos, J.A.; Kariuki, B.; Allemann, R.K. Intermediacy of eudesmane cation during catalysis by aristolochene synthase (2010), J. Org. Chem., 75, 1119-1125.
[Miller 2009] Miller, D.J.; Yu, F.; Knight, D.W.; Allemann, R.K. 6- and 14-Fluoro farnesyl diphosphate: mechanistic probes for the reaction catalysed by aristolochene synthase (2009), Org. Biomol. Chem., 7, 962-975.
[Faraldos 2011b] Faraldos, J.A.; Gonzalez, V.; Senske, M.; Allemann, R.K. Templating effects in aristolochene synthase catalysis: elimination versus cyclisation (2011), Org. Biomol. Chem., 9, 6920-6923.
[Chen 2013] Chen, M.; Al-lami, N.; Janvier, M.; DAntonio, E.L.; Faraldos, J.A.; Cane, D.E.; Allemann, R.K.; Christianson, D.W. Mechanistic insights from the binding of substrate and carbocation intermediate analogues to aristolochene synthase (2013), Biochemistry, 52, 5441-5453.
[van der Kamp 2013] van der Kamp, M.W.; Sirirak, J.; ?urek, J.; Allemann, R.K.; Mulholland, A.J. Conformational change and ligand binding in the aristolochene synthase catalytic cycle (2013), Biochemistry, 52, 8094-8105.
[Faraldos 2012] Faraldos, J.A.; Gonzalez, V.; Allemann, R.K. The role of aristolochene synthase in diphosphate activation (2012), Chem. Commun. (Camb. ), 48, 3230-3232.
[Rising 2015] Rising, K.A.; Crenshaw, C.M.; Koo, H.J.; Subramanian, T.; Chehade, K.A.; Starks, C.; Allen, K.D.; Andres, D.A.; Spielmann, H.P.; Noel, J.P.; Chappell, J. Formation of a novel macrocyclic alkaloid from the unnatural farnesyl diphosphate analogue anilinogeranyl diphosphate by 5-epi-aristolochene synthase (2015), ACS Chem. Biol., 10, 1729-1736 .
[Chen 2016] Chen, M.; Chou, W.K.; Al-Lami, N.; Faraldos, J.A.; Allemann, R.K.; Cane, D.E.; Christianson, D.W. Probing the role of active site water in the sesquiterpene cyclization reaction catalyzed by aristolochene synthase (2016), Biochemistry, 55, 2864-2874 .